Per2-Nono-Wdr5 complex
Rattus norvegicus, CORUM

The results suggest that NONO probably operates antagonistically to PER proteins in mammalian cells, and that it is essential to normal circadian rhythmicity in mammals and in Drosophila.

Functions: negative regulation of transcription, DNA-templated; ultradian rhythm; rhythmic process
Purification: anti tag coimmunoprecipitation
Reference: PMID 15860628

Subunits (3):
- Nono (non-POU domain containing, octamer-binding): Non-POU domain-containing octamer-binding protein 
- Per2 (period circadian regulator 2): Period circadian protein homolog 2
- Wdr5 (WD repeat domain 5): WD repeat-containing protein 5
